Ortholog: solute carrier family 10 (sodium/bile acid cotransporter), member 7
KEGG ortholog K14347
Symbol: SLC10A7, P7

Diseases:
- Syndromic disorder with short stature (H02481)

Functional classification:
- KEGG Orthology (KO) > Brite Hierarchies > Protein families: signaling and cellular processes > Transporters
- KEGG Orthology (KO) > Brite Hierarchies > Protein families: signaling and cellular processes > Exosome
- Transporters > Solute carrier family (SLC) > SLC10: Sodium bile salt cotransporter
- Exosome > Exosomal proteins > Exosomal proteins of hepatic cells

Genes in model organisms:
- Homo sapiens (human): SLC10A7
- Mus musculus (house mouse): Slc10a7
- Saccharomyces cerevisiae (budding yeast): RCH1
- Arabidopsis thaliana (thale cress): AT3G56160
- Escherichia coli K-12 MG1655: yfeH
- Rattus norvegicus (rat): Slc10a7
- Danio rerio (zebrafish): slc10a7
- Oryza sativa japonica (Japanese rice): BASS4
- Pseudomonas aeruginosa PAO1: PA2026

Cross-references:
- COG: COG0385
- GO: 0008508
- TC: 2.A.93.1

References:
- Godoy JR et al. Molecular and phylogenetic characterization of a novel putative membrane transporter (SLC10A7), conserved in vertebrates and bacteria. Eur J Cell Biol 86:445-60 (2007) doi:10.1016/j.ejcb.2007.06.001
